Category: Inner ear
Organism: Homo sapiens
Source: UniProt tissue, tissue

Members (6):
ATP6V0A4, CEMIP, CRYM, MPZL2, PDZD7, ZNF354A